Human-GEM: Leukotriene metabolism (part 2 of 2)
Organism: Homo sapiens
170 reactions and 175 genes.

93. cytochrome P450 (5-oxo-6-trans-LTB4)
   5-oxo-6-trans-LTB4 + H+ + NADPH -> 6,7-dihydro-5-oxo-LTB4 + NADP+  (cytosol)
   Genes: CYP3A43 or CYP2D6 or CYP3A5 or CYP2E1 or CYP2J2 or CYP1B1 or CYP2C9 or CYP2C8 or CYP1A1 or CYP1A2 or CYP4B1 or CYP2U1 or CYP3A4 or CYP3A7 or CYP2S1 or CYP4F11 or CYP4Z1 or CYP4F12 or CYP2B6 or CYP2F1 or CYP2A13 or CYP2A7 or CYP2A6

94. unspecific monooxygenase (6,7-dihydro-5-oxo-LTB4), EC 1.14.14.1
   6,7-dihydro-5-oxo-LTB4 + H+ + NADPH <-> 6,7-dihydro-LTB4 + NADP+  (cytosol)
   Genes: CYP3A43 or CYP2D6 or CYP3A5 or CYP2C18 or CYP2E1 or CYP2J2 or CYP1B1 or CYP2C9 or CYP2C8 or CYP1A1 or CYP1A2 or CYP4B1 or CYP2U1 or CYP3A4 or CYP3A7 or CYP2C19 or CYP2S1 or CYP4F11 or CYP4F8 or CYP2B6 or CYP2F1 or CYP2A13 or CYP2A7 or CYP2A6
   Evidence: PMID 9694844

95. long-chain-fatty-acid-CoA ligase (6,7-dihydro-5-oxo-LTB4), EC 6.2.1.3
   6,7-dihydro-5-oxo-LTB4 + ATP + CoA -> 5-oxo-12(R)-hydroxy-eicosa-(8E,10E,14Z)-trienoyl-CoA + AMP + PPi  (cytosol)
   Genes: ACSL4 or ACSBG1 or ACSL3 or ACSBG2 or SLC27A2 or ACSL1 or ACSL6 or ACSL5
   Evidence: PMID 9784915

96. cytochrome P450 (5-oxo-6-trans-LTB4)
   5-oxo-6-trans-LTB4 + H+ + NADPH -> 6,7-dihydro-5-oxo-LTB4 + NADP+  (mitochondria)
   Genes: CYP3A43 or CYP2C18 or CYP2E1 or CYP2J2 or CYP1B1 or CYP2C9 or CYP2C8 or CYP1A1 or CYP1A2 or CYP4B1 or CYP2U1 or CYP3A4 or CYP3A7 or CYP2S1 or CYP4F11 or CYP4Z1 or CYP4F12 or CYP4F8 or CYP2B6 or CYP2F1 or CYP2A13 or CYP2A7 or CYP2A6

97. unspecific monooxygenase (6,7-dihydro-5-oxo-LTB4), EC 1.14.14.1
   6,7-dihydro-5-oxo-LTB4 + H+ + NADPH <-> 6,7-dihydro-LTB4 + NADP+  (mitochondria)
   Genes: CYP3A43 or CYP3A5 or CYP2E1 or CYP2J2 or CYP1B1 or CYP2C9 or CYP2C8 or CYP1A1 or CYP1A2 or CYP4B1 or CYP2U1 or CYP3A4 or CYP3A7 or CYP2C19 or CYP2S1 or CYP4F11 or CYP4Z1 or CYP4F8 or CYP2F1 or CYP2A13 or CYP2A7 or CYP2A6
   Evidence: PMID 9694844

98. long-chain-fatty-acid-CoA ligase (6,7-dihydro-5-oxo-LTB4), EC 6.2.1.3
   6,7-dihydro-5-oxo-LTB4 + ATP + CoA -> 5-oxo-12(R)-hydroxy-eicosa-(8E,10E,14Z)-trienoyl-CoA + AMP + PPi  (mitochondria)
   Genes: ACSL4 or ACSBG1 or ACSL3 or ACSBG2 or SLC27A2 or ACSL1 or ACSL6 or ACSL5
   Evidence: PMID 9784915

99. acyl-CoA oxidase (5-oxo-12(R)-hydroxy-eicosa-(8E,10E,14Z)-trienoyl-CoA, O2), EC 1.3.3.6
   5-oxo-12(R)-hydroxy-eicosa-(8E,10E,14Z)-trienoyl-CoA + O2 -> 5-oxo-12(R)-hydroxy-eicosa-(2E,8E,10E,14Z)-tetraenoyl-CoA + H2O2  (mitochondria)
   Genes: ACOX3 or ACOX1
   Evidence: PMID 7649996

100. hydroxyacyl-CoA dehydrogenase trifunctional multienzyme complex (5-oxo-12(R)-hydroxy-eicosa-(2E,8E,10E,14Z)-tetraenoyl-CoA), EC 4.2.1.17
   5-oxo-12(R)-hydroxy-eicosa-(2E,8E,10E,14Z)-tetraenoyl-CoA + H2O -> 3(S),12(R)-dihydroxy-5-oxo-eicosa-(8E,10E,14Z)-trienoyl-CoA  (mitochondria)
   Genes: HADHA
   Evidence: PMID 7649996

101. 3-hydroxyacyl-CoA dehydrogenase (3(S),12(R)-dihydroxy-5-oxo-eicosa-(8E,10E,14Z)-trienoyl-CoA), EC 1.1.1.35, 1.1.1.211
   3(S),12(R)-dihydroxy-5-oxo-eicosa-(8E,10E,14Z)-trienoyl-CoA + NAD+ -> 3,5-dioxo-12(R)-hydroxy-eicosa-(8E,10E,14Z)-trienoyl-CoA + H+ + NADH  (mitochondria)
   Genes: HADHA and HADHB
   Evidence: PMID 7649996

102. acetyl-CoA C-acyltransferase (3,5-dioxo-12(R)-hydroxy-eicosa-(8E,10E,14Z)-trienoyl-CoA), EC 2.3.1.16, 1.1.1.211
   3,5-dioxo-12(R)-hydroxy-eicosa-(8E,10E,14Z)-trienoyl-CoA + CoA -> 3-oxo-10(R)-hydroxy-octadeca-(6E,8E,12Z)-trienoyl-CoA + acetyl-CoA  (mitochondria)
   Genes: HADHA and HADHB
   Evidence: PMID 7649996

103. palmitoyl-CoA hydrolase (3-oxo-10(R)-hydroxy-octadeca-(6E,8E,12Z)-trienoyl-CoA), EC 3.1.2.2
   3-oxo-10(R)-hydroxy-octadeca-(6E,8E,12Z)-trienoyl-CoA + H2O -> 3-oxo-10(R)-hydroxy-octadeca-(6E,8E,12Z)-trienoate + CoA + H+  (mitochondria)
   Genes: ACOT7 or ACOT2 or BAAT or ACOT4 or ACOT1
   Evidence: PMID 11673457

104. cytochrome P450 (5-oxo-6-trans-LTB4)
   5-oxo-6-trans-LTB4 + H+ + NADPH -> 6,7-dihydro-5-oxo-LTB4 + NADP+  (endoplasmic reticulum)
   Genes: CYP3A43 or CYP2D6 or CYP3A5 or CYP2E1 or CYP2J2 or CYP1B1 or CYP2C9 or CYP2C8 or CYP1A1 or CYP1A2 or CYP4B1 or CYP2U1 or CYP3A4 or CYP2S1 or CYP4F11 or CYP4Z1 or CYP4F12 or CYP4F8 or CYP2F1 or CYP2A13 or CYP2A7 or CYP2A6

105. unspecific monooxygenase (6,7-dihydro-5-oxo-LTB4), EC 1.14.14.1
   6,7-dihydro-5-oxo-LTB4 + H+ + NADPH <-> 6,7-dihydro-LTB4 + NADP+  (endoplasmic reticulum)
   Genes: CYP3A43 or CYP2D6 or CYP3A5 or CYP2C18 or CYP2E1 or CYP2J2 or CYP1B1 or CYP2C9 or CYP2C8 or CYP1A1 or CYP1A2 or CYP4B1 or CYP2U1 or CYP3A4 or CYP2C19 or CYP2S1 or CYP4F11 or CYP4Z1 or CYP2B6 or CYP2F1 or CYP2A13 or CYP2A7 or CYP2A6
   Evidence: PMID 9694844

106. long-chain-fatty-acid-CoA ligase (6,7-dihydro-5-oxo-LTB4), EC 6.2.1.3
   6,7-dihydro-5-oxo-LTB4 + ATP + CoA -> 5-oxo-12(R)-hydroxy-eicosa-(8E,10E,14Z)-trienoyl-CoA + AMP + PPi  (endoplasmic reticulum)
   Genes: ACSL4 or ACSBG1 or ACSL3 or ACSBG2 or SLC27A2 or ACSL1 or ACSL6 or ACSL5
   Evidence: PMID 9784915

107. cytochrome P450 (5-oxo-6-trans-LTB4)
   5-oxo-6-trans-LTB4 + H+ + NADPH -> 6,7-dihydro-5-oxo-LTB4 + NADP+  (peroxisome)
   Genes: CYP3A43 or CYP2D6 or CYP3A5 or CYP2C18 or CYP2E1 or CYP2J2 or CYP1B1 or CYP2C9 or CYP2C8 or CYP1A1 or CYP1A2 or CYP4B1 or CYP2U1 or CYP3A4 or CYP3A7 or CYP2S1 or CYP4F11 or CYP4Z1 or CYP4F12 or CYP4F8 or CYP2B6 or CYP2F1 or CYP2A13 or CYP2A7 or CYP2A6

108. unspecific monooxygenase (6,7-dihydro-5-oxo-LTB4), EC 1.14.14.1
   6,7-dihydro-5-oxo-LTB4 + H+ + NADPH <-> 6,7-dihydro-LTB4 + NADP+  (peroxisome)
   Genes: CYP3A43 or CYP2D6 or CYP3A5 or CYP2C18 or CYP2E1 or CYP2J2 or CYP1B1 or CYP2C8 or CYP1A1 or CYP1A2 or CYP4B1 or CYP2U1 or CYP3A4 or CYP2C19 or CYP2S1 or CYP4F11 or CYP4Z1 or CYP4F12 or CYP2B6 or CYP2F1 or CYP2A13 or CYP2A7 or CYP2A6
   Evidence: PMID 9694844

109. long-chain-fatty-acid-CoA ligase (6,7-dihydro-5-oxo-LTB4), EC 6.2.1.3
   6,7-dihydro-5-oxo-LTB4 + ATP + CoA -> 5-oxo-12(R)-hydroxy-eicosa-(8E,10E,14Z)-trienoyl-CoA + AMP + PPi  (peroxisome)
   Genes: ACSL4 or ACSBG1 or ACSL3 or ACSBG2 or SLC27A2 or ACSL1 or ACSL6 or ACSL5
   Evidence: PMID 9784915

110. acyl-CoA oxidase (5-oxo-12(R)-hydroxy-eicosa-(8E,10E,14Z)-trienoyl-CoA, FAD), EC 1.3.3.6
   5-oxo-12(R)-hydroxy-eicosa-(8E,10E,14Z)-trienoyl-CoA + FAD -> 5-oxo-12(R)-hydroxy-eicosa-(2E,8E,10E,14Z)-tetraenoyl-CoA + FADH2  (peroxisome)
   Genes: ACOX3 or ACOX1
   Evidence: PMID 7649996

111. enoyl-CoA hydratase (5-oxo-12(R)-hydroxy-eicosa-(2E,8E,10E,14Z)-tetraenoyl-CoA), EC 4.2.1.17
   5-oxo-12(R)-hydroxy-eicosa-(2E,8E,10E,14Z)-tetraenoyl-CoA + H2O -> 3(S),12(R)-dihydroxy-5-oxo-eicosa-(8E,10E,14Z)-trienoyl-CoA  (peroxisome)
   Genes: HSD17B4
   Evidence: PMID 7649996

112. 3-hydroxyacyl-CoA dehydrogenase (3(S),12(R)-dihydroxy-5-oxo-eicosa-(8E,10E,14Z)-trienoyl-CoA), EC 1.1.1.35, 1.1.1.211
   3(S),12(R)-dihydroxy-5-oxo-eicosa-(8E,10E,14Z)-trienoyl-CoA + NAD+ -> 3,5-dioxo-12(R)-hydroxy-eicosa-(8E,10E,14Z)-trienoyl-CoA + H+ + NADH  (peroxisome)
   Genes: HSD17B4
   Evidence: PMID 7649996

113. acetyl-CoA C-acyltransferase (3,5-dioxo-12(R)-hydroxy-eicosa-(8E,10E,14Z)-trienoyl-CoA), EC 2.3.1.16
   3,5-dioxo-12(R)-hydroxy-eicosa-(8E,10E,14Z)-trienoyl-CoA + CoA -> 3-oxo-10(R)-hydroxy-octadeca-(6E,8E,12Z)-trienoyl-CoA + acetyl-CoA  (peroxisome)
   Genes: ACAA1 or SCP2
   Evidence: PMID 7649996

114. palmitoyl-CoA hydrolase (3-oxo-10(R)-hydroxy-octadeca-(6E,8E,12Z)-trienoyl-CoA), EC 3.1.2.2
   3-oxo-10(R)-hydroxy-octadeca-(6E,8E,12Z)-trienoyl-CoA + H2O -> 3-oxo-10(R)-hydroxy-octadeca-(6E,8E,12Z)-trienoate + CoA + H+  (peroxisome)
   Genes: ACOT7 or ACOT2 or BAAT or ACOT4 or ACOT1
   Evidence: PMID 11673457

115. 5-oxo-(6E)-12-epi-LTB4 to 5-oxo-12-HETE conversion
   5-oxo-(6E)-12-epi-LTB4 <-> 5-oxo-12-HETE  (cytosol)
   Evidence: PMID 1326548, 7929234

116. carbonyl reductase (NADPH) (5-oxo-(6E)-12-epi-LTB4), EC 1.1.1.184
   5-oxo-(6E)-12-epi-LTB4 + H+ + NADPH <-> 6-trans-12-epi-LTB4 + NADP+  (cytosol)
   Genes: DHRS4 or CBR1 or CBR3
   Evidence: PMID 9694844

117. carbonyl reductase (NADPH) (5-oxo-(6E)-12-epi-LTB4), EC 1.1.1.184
   5-oxo-(6E)-12-epi-LTB4 + H+ + NADPH <-> 6-trans-12-epi-LTB4 + NADP+  (mitochondria)
   Genes: DHRS4 or CBR1 or CBR3
   Evidence: PMID 9694844

118. carbonyl reductase (NADPH) (5-oxo-(6E)-12-epi-LTB4), EC 1.1.1.184
   5-oxo-(6E)-12-epi-LTB4 + H+ + NADPH <-> 6-trans-12-epi-LTB4 + NADP+  (peroxisome)
   Genes: DHRS4 or CBR1 or CBR3
   Evidence: PMID 9694844

119. unspecific monooxygenase (5-oxo-(6E)-12-epi-LTB4), EC 1.14.14.1
   5-oxo-(6E)-12-epi-LTB4 + H+ + NADPH -> 6,7-dihydro-5-oxo-12-epi-LTB4 + NADP+  (cytosol)
   Genes: CYP3A43 or CYP2D6 or CYP3A5 or CYP2E1 or CYP2J2 or CYP1B1 or CYP2C9 or CYP2C8 or CYP1A1 or CYP1A2 or CYP4B1 or CYP2U1 or CYP3A4 or CYP3A7 or CYP2C19 or CYP2S1 or CYP4F11 or CYP4Z1 or CYP4F12 or CYP4F8 or CYP2B6 or CYP2F1 or CYP2A13 or CYP2A7 or CYP2A6
   Evidence: PMID 9694844

120. 6,7-dihydro-12-epi-LTB4 oxidation
   6,7-dihydro-12-epi-LTB4 + NADP+ <-> 6,7-dihydro-5-oxo-12-epi-LTB4 + H+ + NADPH  (cytosol)

121. long-chain-fatty-acid-CoA ligase (6,7-dihydro-5-oxo-12-epi-LTB4), EC 6.2.1.3
   6,7-dihydro-5-oxo-12-epi-LTB4 + ATP + CoA -> 5-oxo-12(S)-hydroxy-eicosa-(8E,10E,14Z)-trienoyl-CoA + AMP + PPi  (cytosol)
   Genes: ACSL4 or ACSBG1 or ACSL3 or ACSBG2 or SLC27A2 or ACSL1 or ACSL6 or ACSL5
   Evidence: PMID 9784915

122. unspecific monooxygenase (5-oxo-(6E)-12-epi-LTB4), EC 1.14.14.1
   5-oxo-(6E)-12-epi-LTB4 + H+ + NADPH -> 6,7-dihydro-5-oxo-12-epi-LTB4 + NADP+  (mitochondria)
   Genes: CYP3A43 or CYP2D6 or CYP3A5 or CYP2E1 or CYP2J2 or CYP1B1 or CYP2C9 or CYP2C8 or CYP1A1 or CYP1A2 or CYP4B1 or CYP2U1 or CYP3A4 or CYP3A7 or CYP2C19 or CYP2S1 or CYP4F11 or CYP4Z1 or CYP4F12 or CYP4F8 or CYP2B6 or CYP2F1 or CYP2A13 or CYP2A7 or CYP2A6
   Evidence: PMID 9694844

123. 6,7-dihydro-12-epi-LTB4 oxidation
   6,7-dihydro-12-epi-LTB4 + NADP+ <-> 6,7-dihydro-5-oxo-12-epi-LTB4 + H+ + NADPH  (mitochondria)

124. long-chain-fatty-acid-CoA ligase (6,7-dihydro-5-oxo-12-epi-LTB4), EC 6.2.1.3
   6,7-dihydro-5-oxo-12-epi-LTB4 + ATP + CoA -> 5-oxo-12(S)-hydroxy-eicosa-(8E,10E,14Z)-trienoyl-CoA + AMP + PPi  (mitochondria)
   Genes: ACSL4 or ACSBG1 or ACSL3 or ACSBG2 or SLC27A2 or ACSL1 or ACSL6 or ACSL5
   Evidence: PMID 9784915

125. acyl-CoA oxidase (5-oxo-12(S)-hydroxy-eicosa-(8E,10E,14Z)-trienoyl-CoA), EC 1.3.3.6
   5-oxo-12(S)-hydroxy-eicosa-(8E,10E,14Z)-trienoyl-CoA + O2 -> 5-oxo-12(S)-hydroxy-eicosa-(2E,8E,10E,14Z)-tetraenoyl-CoA + H2O2  (mitochondria)
   Genes: ACOX3 or ACOX1
   Evidence: PMID 7649996

126. hydroxyacyl-CoA dehydrogenase trifunctional multienzyme complex (5-oxo-12(S)-hydroxy-eicosa-(2E,8E,10E,14Z)-tetraenoyl-CoA), EC 4.2.1.17
   5-oxo-12(S)-hydroxy-eicosa-(2E,8E,10E,14Z)-tetraenoyl-CoA + H2O -> 3(S),12(S)-dihydroxy-5-oxo-eicosa-(8E,10E,14Z)-trienoyl-CoA  (mitochondria)
   Genes: HADHA
   Evidence: PMID 7649996

127. 3-hydroxyacyl-CoA dehydrogenase (3(S),12(S)-dihydroxy-5-oxo-eicosa-(8E,10E,14Z)-trienoyl-CoA), EC 1.1.1.35, 1.1.1.211
   3(S),12(S)-dihydroxy-5-oxo-eicosa-(8E,10E,14Z)-trienoyl-CoA + NAD+ -> 3,5-dioxo-12(S)-hydroxy-eicosa-(8E,10E,14Z)-trienoyl-CoA + H+ + NADH  (mitochondria)
   Genes: HADHA and HADHB
   Evidence: PMID 7649996

128. acetyl-CoA C-acyltransferase (3,5-dioxo-12(S)-hydroxy-eicosa-(8E,10E,14Z)-trienoyl-CoA), EC 2.3.1.16, 1.1.1.211
   3,5-dioxo-12(S)-hydroxy-eicosa-(8E,10E,14Z)-trienoyl-CoA + CoA -> 3-oxo-10(S)-hydroxy-octadeca-(6E,8E,12Z)-trienoyl-CoA + acetyl-CoA  (mitochondria)
   Genes: HADHA and HADHB
   Evidence: PMID 7649996

129. palmitoyl-CoA hydrolase (3-oxo-10(S)-hydroxy-octadeca-(6E,8E,12Z)-trienoyl-CoA), EC 3.1.2.2
   3-oxo-10(S)-hydroxy-octadeca-(6E,8E,12Z)-trienoyl-CoA + H2O -> 3-oxo-10(S)-hydroxy-octadeca-(6E,8E,12Z)-trienoate + CoA + H+  (mitochondria)
   Genes: ACOT7 or ACOT2 or BAAT or ACOT4 or ACOT1
   Evidence: PMID 11673457

130. unspecific monooxygenase (5-oxo-(6E)-12-epi-LTB4), EC 1.14.14.1
   5-oxo-(6E)-12-epi-LTB4 + H+ + NADPH -> 6,7-dihydro-5-oxo-12-epi-LTB4 + NADP+  (endoplasmic reticulum)
   Genes: CYP3A43 or CYP2D6 or CYP3A5 or CYP2E1 or CYP2J2 or CYP1B1 or CYP2C9 or CYP2C8 or CYP1A1 or CYP1A2 or CYP4B1 or CYP2U1 or CYP3A4 or CYP3A7 or CYP2C19 or CYP2S1 or CYP4F11 or CYP4Z1 or CYP4F12 or CYP4F8 or CYP2B6 or CYP2F1 or CYP2A13 or CYP2A7 or CYP2A6
   Evidence: PMID 9694844

131. long-chain-fatty-acid-CoA ligase (6,7-dihydro-5-oxo-12-epi-LTB4), EC 6.2.1.3
   6,7-dihydro-5-oxo-12-epi-LTB4 + ATP + CoA -> 5-oxo-12(S)-hydroxy-eicosa-(8E,10E,14Z)-trienoyl-CoA + AMP + PPi  (endoplasmic reticulum)
   Genes: ACSL4 or ACSBG1 or ACSL3 or ACSBG2 or SLC27A2 or ACSL1 or ACSL6 or ACSL5
   Evidence: PMID 9784915

132. unspecific monooxygenase (5-oxo-(6E)-12-epi-LTB4), EC 1.14.14.1
   5-oxo-(6E)-12-epi-LTB4 + H+ + NADPH -> 6,7-dihydro-5-oxo-12-epi-LTB4 + NADP+  (peroxisome)
   Genes: CYP3A43 or CYP2D6 or CYP3A5 or CYP2C18 or CYP2E1 or CYP2J2 or CYP1B1 or CYP2C8 or CYP1A1 or CYP1A2 or CYP4B1 or CYP2U1 or CYP3A4 or CYP3A7 or CYP2C19 or CYP2S1 or CYP4F11 or CYP4Z1 or CYP4F12 or CYP2B6 or CYP2F1 or CYP2A13 or CYP2A7 or CYP2A6
   Evidence: PMID 9694844

133. 6,7-dihydro-12-epi-LTB4 oxidation
   6,7-dihydro-12-epi-LTB4 + NADP+ <-> 6,7-dihydro-5-oxo-12-epi-LTB4 + H+ + NADPH  (peroxisome)

134. long-chain-fatty-acid-CoA ligase (6,7-dihydro-5-oxo-12-epi-LTB4), EC 6.2.1.3
   6,7-dihydro-5-oxo-12-epi-LTB4 + ATP + CoA -> 5-oxo-12(S)-hydroxy-eicosa-(8E,10E,14Z)-trienoyl-CoA + AMP + PPi  (peroxisome)
   Genes: ACSL4 or ACSBG1 or ACSL3 or ACSBG2 or SLC27A2 or ACSL1 or ACSL6 or ACSL5
   Evidence: PMID 9784915

135. acyl-CoA oxidase 3, pristanoyl, EC 1.3.3.6
   5-oxo-12(S)-hydroxy-eicosa-(8E,10E,14Z)-trienoyl-CoA + FAD -> 5-oxo-12(S)-hydroxy-eicosa-(2E,8E,10E,14Z)-tetraenoyl-CoA + FADH2  (peroxisome)
   Genes: ACOX3
   Evidence: PMID 7649996

136. enoyl-CoA hydratase (5-oxo-12(S)-hydroxy-eicosa-(2E,8E,10E,14Z)-tetraenoyl-CoA), EC 4.2.1.17
   5-oxo-12(S)-hydroxy-eicosa-(2E,8E,10E,14Z)-tetraenoyl-CoA + H2O -> 3(S),12(S)-dihydroxy-5-oxo-eicosa-(8E,10E,14Z)-trienoyl-CoA  (peroxisome)
   Genes: HSD17B4
   Evidence: PMID 7649996

137. 3-hydroxyacyl-CoA dehydrogenase (3(S),12(S)-dihydroxy-5-oxo-eicosa-(8E,10E,14Z)-trienoyl-CoA), EC 1.1.1.35, 1.1.1.211
   3(S),12(S)-dihydroxy-5-oxo-eicosa-(8E,10E,14Z)-trienoyl-CoA + NAD+ -> 3,5-dioxo-12(S)-hydroxy-eicosa-(8E,10E,14Z)-trienoyl-CoA + H+ + NADH  (peroxisome)
   Genes: HSD17B4
   Evidence: PMID 7649996

138. acetyl-CoA C-acyltransferase (3,5-dioxo-12(S)-hydroxy-eicosa-(8E,10E,14Z)-trienoyl-CoA), EC 2.3.1.16
   3,5-dioxo-12(S)-hydroxy-eicosa-(8E,10E,14Z)-trienoyl-CoA + CoA -> 3-oxo-10(S)-hydroxy-octadeca-(6E,8E,12Z)-trienoyl-CoA + acetyl-CoA  (peroxisome)
   Genes: ACAA1 or SCP2
   Evidence: PMID 7649996

139. palmitoyl-CoA hydrolase (3-oxo-10(S)-hydroxy-octadeca-(6E,8E,12Z)-trienoyl-CoA), EC 3.1.2.2
   3-oxo-10(S)-hydroxy-octadeca-(6E,8E,12Z)-trienoyl-CoA + H2O -> 3-oxo-10(S)-hydroxy-octadeca-(6E,8E,12Z)-trienoate + CoA + H+  (peroxisome)
   Genes: ACOT7 or ACOT2 or BAAT or ACOT4 or ACOT1
   Evidence: PMID 11673457

140. leukotriene-B4 20-monooxygenase (10,11-dihydro-LTB4), EC 1.14.14.94
   10,11-dihydro-LTB4 + H+ + NADPH + O2 -> 20-OH-10,11-dihydro-LTB4 + H2O + NADP+  (endoplasmic reticulum)
   Genes: CYP4F11 or CYP4F22 or CYP4F2 or CYP4F8 or CYP4F3
   Evidence: PMID 9862787, 8244977

141. leukotriene-B4 20-monooxygenase (20-OH-10,11-dihydro-LTB4), EC 1.14.14.94
   20-OH-10,11-dihydro-LTB4 + H+ + NADPH + O2 -> 10,11-dihydro-20-dihydroxy-LTB4 + H2O + NADP+  (endoplasmic reticulum)
   Genes: CYP4F11 or CYP4F22 or CYP4F2 or CYP4F8 or CYP4F3
   Evidence: PMID 9862787, 8244977

142. leukotriene-B4 20-monooxygenase (10,11-dihydro-20-dihydroxy-LTB4), EC 1.14.14.94
   10,11-dihydro-20-dihydroxy-LTB4 + H+ + NADPH + O2 -> 10,11-dihydro-20-trihydroxy-LTB4 + H2O + NADP+  (endoplasmic reticulum)
   Genes: CYP4F11 or CYP4F22 or CYP4F2 or CYP4F8 or CYP4F3
   Evidence: PMID 9862787, 8244977

143. carbonyl reductase (NADPH) (20-COOH-10,11-dihydro-LTB4), EC 1.1.1.184
   20-COOH-10,11-dihydro-LTB4 + NADP+ -> 20-COOH-LTB4 + H+ + NADPH  (mitochondria)
   Genes: DHRS4 or CBR1 or CBR3
   Evidence: PMID 9862787, 8847485

144. carbonyl reductase (NADPH) (20-COOH-10,11-dihydro-LTB4), EC 1.1.1.184
   20-COOH-10,11-dihydro-LTB4 + NADP+ -> 20-COOH-LTB4 + H+ + NADPH  (peroxisome)
   Genes: DHRS4 or CBR1 or CBR3
   Evidence: PMID 9862787, 8847485

145. long-chain-fatty-acid-CoA ligase (20-COOH-LTB4), EC 6.2.1.3
   20-COOH-LTB4 + ATP + CoA -> 20-CoA-20-oxo-LTB4 + AMP + PPi  (peroxisome)
   Genes: ACSL4 or ACSBG1 or ACSL3 or ACSBG2 or SLC27A2 or ACSL1 or ACSL6 or ACSL5
   Evidence: PMID 9784915

146. acyl-CoA oxidase (20-CoA-20-oxo-LTB4, FAD), EC 1.3.3.6
   20-CoA-20-oxo-LTB4 + FAD -> (18E)-20-oxo-20-CoA-LTB4 + FADH2  (peroxisome)
   Genes: ACOX3 or ACOX1
   Evidence: PMID 12054595

147. enoyl-CoA hydratase ((18E)-20-oxo-20-CoA-LTB4), EC 4.2.1.17
   (18E)-20-oxo-20-CoA-LTB4 + H2O -> 20-CoA-20-oxo-18r-hydroxy-LTB4  (peroxisome)
   Genes: HSD17B4
   Evidence: PMID 12054595

148. 3-hydroxyacyl-CoA dehydrogenase (20-CoA-20-oxo-18r-hydroxy-LTB4), EC 1.1.1.35, 1.1.1.211
   20-CoA-20-oxo-18r-hydroxy-LTB4 + NAD+ -> 18,20-dioxo-20-CoA-LTB4 + H+ + NADH  (peroxisome)
   Genes: HSD17B4
   Evidence: PMID 12054595

149. acetyl-CoA C-acyltransferase (18,20-dioxo-20-CoA-LTB4), EC 2.3.1.16
   18,20-dioxo-20-CoA-LTB4 + CoA -> 18-CoA-18-oxo-dinor-LTB4 + acetyl-CoA  (peroxisome)
   Genes: ACAA1 or SCP2
   Evidence: PMID 12054595

150. palmitoyl-CoA hydrolase (18-CoA-18-oxo-dinor-LTB4), EC 3.1.2.2
   18-CoA-18-oxo-dinor-LTB4 + H2O -> CoA + H+ + omega-carboxy-trinor-LTB4  (peroxisome)
   Genes: ACOT7 or ACOT2 or BAAT or ACOT4 or ACOT1
   Evidence: PMID 11673457

151. long-chain-fatty-acid-CoA ligase (20-COOH-LTB4), EC 6.2.1.3
   20-COOH-LTB4 + ATP + CoA -> 20-CoA-20-oxo-LTB4 + AMP + PPi  (endoplasmic reticulum)
   Genes: ACSL4 or ACSBG1 or ACSL3 or ACSBG2 or SLC27A2 or ACSL1 or ACSL6 or ACSL5
   Evidence: PMID 9784915

152. long-chain-fatty-acid-CoA ligase (10,11-dihydro-LTB4), EC 6.2.1.3
   10,11-dihydro-LTB4 + ATP + CoA -> 10,11-dihydro-LTB4-CoA + AMP + PPi  (endoplasmic reticulum)
   Genes: ACSL4 or ACSBG1 or ACSL3 or ACSBG2 or SLC27A2 or ACSL1 or ACSL6 or ACSL5
   Evidence: PMID 9784915

153. leukotriene-E4 20-monooxygenase (leukotriene E4), EC 1.14.13.34
   H+ + leukotriene E4 + NADPH + O2 -> 20-hydroxy-LTE4 + H2O + NADP+  (peroxisome)
   Evidence: PMID 12054595

154. alcohol dehydrogenase (20-hydroxy-LTE4), EC 1.1.1.1
   20-hydroxy-LTE4 + NAD+ -> 20-oxo-LTE4 + H+ + NADH  (peroxisome)
   Genes: ADHFE1 or ADH6 or ADH1A or ADH7 or ADH5 or ADH4 or ADH1C
   Evidence: PMID 12054595

155. aldehyde dehydrogenase (NAD(+)) (20-oxo-LTE4), EC 1.2.1.3
   20-oxo-LTE4 + H2O + NAD+ -> 20-COOH-LTE4 + 2 H+ + NADH  (peroxisome)
   Genes: ALDH3A2 or ALDH2 or ALDH1B1 or ALDH9A1 or ALDH7A1
   Evidence: PMID 12054595

156. long-chain-fatty-acid-CoA ligase (20-COOH-LTE4), EC 6.2.1.3
   20-COOH-LTE4 + ATP + CoA -> 20-COOH-LTE4-CoA + AMP + PPi  (peroxisome)
   Genes: ACSL4 or ACSBG1 or ACSL3 or ACSBG2 or SLC27A2 or ACSL1 or ACSL6 or ACSL5
   Evidence: PMID 9784915

157. acyl-CoA oxidase (20-COOH-LTE4-CoA), EC 1.3.3.6
   20-COOH-LTE4-CoA + FAD -> (18E)-20-oxo-20-CoA-LTE4 + FADH2  (peroxisome)
   Genes: ACOX3 or ACOX1
   Evidence: PMID 12054595

158. enoyl-CoA hydratase ((18E)-20-oxo-20-CoA-LTE4), EC 4.2.1.17
   (18E)-20-oxo-20-CoA-LTE4 + H2O -> 18(R)-hydroxy-20-oxo-20-CoA-LTE4  (peroxisome)
   Genes: HSD17B4
   Evidence: PMID 12054595

159. 3-hydroxyacyl-CoA dehydrogenase (18(R)-hydroxy-20-oxo-20-CoA-LTE4), EC 1.1.1.35, 1.1.1.211
   18(R)-hydroxy-20-oxo-20-CoA-LTE4 + NAD+ -> 20-COOH-18-oxo-LTE4-CoA + H+ + NADH  (peroxisome)
   Genes: HSD17B4
   Evidence: PMID 12054595

160. acetyl-CoA C-acyltransferase (20-COOH-18-oxo-LTE4-CoA), EC 2.3.1.16
   20-COOH-18-oxo-LTE4-CoA + CoA -> acetyl-CoA + omega-COOH-dinor-LTE4-CoA  (peroxisome)
   Genes: ACAA1 or SCP2
   Evidence: PMID 12054595

161. palmitoyl-CoA hydrolase (18-COOH-LTE4), EC 3.1.2.2
   18-COOH-LTE4 + CoA + H+ <-> H2O + omega-COOH-dinor-LTE4-CoA  (peroxisome)
   Genes: ACOT7 or ACOT2 or BAAT or ACOT4 or ACOT1
   Evidence: PMID 11673457

162. acyl-CoA oxidase (omega-COOH-dinor-LTE4-CoA), EC 1.3.3.6
   FAD + omega-COOH-dinor-LTE4-CoA -> 18-COOH-(16E)-dinor-LTE5-CoA + FADH2  (peroxisome)
   Genes: ACAA1 or ACOX3 or ACOX1 or ACOX2
   Evidence: PMID 12054595

163. 2,4-dienoyl-CoA reductase (18-COOH-(15E)-dinor-LTE4-CoA), EC 1.3.1.34
   18-COOH-(15E)-dinor-LTE4-CoA + NADP+ <-> 18-COOH-(16E)-dinor-LTE5-CoA + H+ + NADPH  (peroxisome)
   Genes: DECR2
   Evidence: PMID 12054595

164. Delta(3)-Delta(2)-enoyl-CoA isomerase (16e-18-oxo-18-CoA-dinor-LTE4), EC 5.3.3.8
   16e-18-oxo-18-CoA-dinor-LTE4 <-> 18-COOH-(15E)-dinor-LTE4-CoA  (peroxisome)
   Genes: ECI2 or EHHADH
   Evidence: PMID 12054595

165. enoyl-CoA hydratase (16e-18-oxo-18-CoA-dinor-LTE4), EC 4.2.1.17
   16e-18-oxo-18-CoA-dinor-LTE4 + H2O -> 16(S)-hydroxy-18-oxo-18-CoA-LTE4  (peroxisome)
   Genes: HSD17B4
   Evidence: PMID 12054595

166. 3-hydroxyacyl-CoA dehydrogenase (16(S)-hydroxy-18-oxo-18-CoA-LTE4), EC 1.1.1.35, 1.1.1.211
   16(S)-hydroxy-18-oxo-18-CoA-LTE4 + NAD+ -> 16,18-oxo-18-CoA-dinor-LTE4 + H+ + NADH  (peroxisome)
   Genes: HSD17B4
   Evidence: PMID 12054595

167. acetyl-CoA C-acyltransferase (16e-18-oxo-18-CoA-dinor-LTE4), EC 2.3.1.16
   16e-18-oxo-18-CoA-dinor-LTE4 + CoA + H2O -> acetyl-CoA + 5 H+ + omega-COOH-tetranor-LTE3-CoA  (peroxisome)
   Genes: ACAA1 or SCP2

168. choloyl-CoA hydrolase (omega-COOH-tetranor-LTE3-CoA), EC 3.1.2.27, 2.3.1.65
   H+ + H2O + omega-COOH-tetranor-LTE3-CoA -> CoA + omega-COOH-tetranor-LTE3  (peroxisome)
   Genes: ACOT8 or BAAT

169. acyl-CoA oxidase (omega-COOH-tetranor-LTE3-CoA), EC 1.3.3.6
   FAD + 3 H+ + omega-COOH-tetranor-LTE3-CoA -> (13E)-tetranor-16-oxo-16-CoA-LTE4 + FADH2  (peroxisome)
   Genes: ACOX3 or ACOX1

170. palmitoyl-CoA hydrolase ((13E)-tetranor-16-oxo-16-CoA-LTE4), EC 3.1.2.2
   (13E)-tetranor-16-oxo-16-CoA-LTE4 + H2O -> (13E)-tetranor-16-carboxy-LTE4 + CoA + H+  (peroxisome)
   Genes: ACOT7 or ACOT2 or BAAT or ACOT4 or ACOT1
   Evidence: PMID 11673457